Organism: Mus musculus
Source: PhosphoSitePlus regulatory sites

Modified sites with a known effect (2):
- S101 phosphorylation: NKTLKRIsMLYMAKL | function: molecular association, regulation | process: neural plasticity; cell adhesion, induced; cytoskeletal reorganization | protein binding: CDH2 (induced); Cortactin (induced); NCAM-L1 (induced) | PMID 34010643
- S249 phosphorylation: QNKLKRQsHLLLQSS | function: molecular association, regulation | process: neural plasticity; cell adhesion, induced; cytoskeletal reorganization | protein binding: CDH2 (induced); Cortactin (induced); NCAM-L1 (induced) | PMID 34010643

Protein: Shtn1 (shootin 1)
Protein type: Unknown function
UniProt: Q8K2Q9
